Reaction: (4R)-hydroxysphinganine (MNXM1104918) + a reduced two electron carrier (MNXM36) + O2 (MNXM735438) = (4R)-hydroxysphing-(8E)-enine (MNXM735064) + Acceptor (MNXM8975) + 2 H2O (WATER)
Not balanced or not checked.
Compounds:
- (4R)-hydroxysphinganine (MNXM1104918; chebi:64124), C18H40NO3, charge 1, SMILES CCCCCCCCCCCCCC[C@@H](O)[C@@H](O)[C@@H]([NH3+])CO
- a reduced two electron carrier (MNXM36; metacycM:Donor-H2), H4*, charge 0, SMILES [H][*]([H])([H])[H]
- O2 (MNXM735438; chebi:15379), O2, charge 0, SMILES O=O
- (4R)-hydroxysphing-(8E)-enine (MNXM735064; chebi:83175), C18H38NO3, charge 1, SMILES CCCCCCCCC/C=C/CCC[C@@H](O)[C@@H](O)[C@@H]([NH3+])CO
- Acceptor (MNXM8975; keggC:C00028)
- H2O (WATER; mnx:WATER), H2O, charge 0, SMILES [H]O[H]

The same reaction in each source database:
- ModelSEED: O2 + Phytosphingosine + Donor-H2 = 2 H2O + Acceptor + 4-hydroxy-trans-8-sphingenine

Names: EFD1; 1.14.19.4-RXN.c; BoDES8; SLD; delta8 fatty acid desaturase; delta8-desaturase; delta8-fatty-acid desaturase; delta8-sphingolipid desaturase; phytosphinganine,hydrogen donor:oxygen delta8-oxidoreductase; acyl-lipid (11-3)-desaturase
EC numbers: 1.14.19.4 (acyl-lipid (11-3)-desaturase)
Source identifiers: ModelSEED rxn17122
MetaNetX MNXR173938
